MNXR141015: melibiose:Na+ symport

Reaction: melibiose [side 1] + Na(+) [side 1] = melibiose [side 2] + Na(+) [side 2]
Mass and charge balanced. Transport between compartments.
Compounds:
- melibiose (MNXM1103965; chebi:28053), C12H22O11, charge 0, SMILES OC[C@H]1O[C@H](OC[C@H]2OC(O)[C@H](O)[C@@H](O)[C@@H]2O)[C@H](O)[C@@H](O)[C@H]1O
- Na(+) (MNXM27; chebi:29101), Na, charge 1, SMILES [Na+]

The same reaction in each source database:
- MetaCyc TRANS-RXN-94A (melibiose:Na+ symport): Na+ [outside] + melibiose [outside] <=> Na+ [inside] + melibiose [inside]
- Rhea 28851: melibiose(in) + Na(+)(in) = melibiose(out) + Na(+)(out)
- ModelSEED rxn29106 (TRANS-RXN-94A.cp; melibiose:Na+ symport): Na+ [outside] + Melibiose [outside] = Na+ [inside] + Melibiose [inside]
